Pathway figure: Investigating the mechanism of hepatocellular carcinoma progression by constructing genetic and epigenetic networks using NGS data identification and big database mining method
Paper: Investigating the mechanism of hepatocellular carcinoma progression by constructing genetic and epigenetic networks using NGS data identification and big database mining method. Cheng-Wei Li, et al. Oncotarget. 2016 Nov 29;7(48):79453-79473. PMC5346727, F3
Possible Homo sapiens genes, matched automatically to the figure's text: EGFR, MAPT, PPP3R1, MAP4K2, MAP3K5, CDC25B, HRAS, PPP3CA, PIK3R2, MAPKAPK2, PTK2, IKBKG, MAP2K1, HSPB1, CAMK2G, TAB2, CRK, JUND, CAMK2D, DAXX, FOS, NFATC2, DDIT3, JUN, TF, HDAC9, CYLD, DUSP1, EIF4E, XPO1, ADM, CAPNS1, PPIA

Caption: The blue frames and lines represent stage I HCC, while the yellow frames and lines represent stage II HCC. Blue nodes represent DNA methylation. The green and red ovals represent transcription factors (TFs) and miRNAs, respectively. The upward yellow arrowhead represents miRNA upregulation during stage II HCC, compared to that in stage I. The downward blue arrowhead represents miRNA downregulation in stage II compared to that in stage I. AKT1, RTK2, HRAS, CAMK2G, CAMK2D, PI3KR2, CRK, and MYC are involved in the ErbB signaling pathway and AKT1, TNFRSF1A, HRAS, MAP3K5, MAPT, IKBKG, NTRK2, PPP3R1, RAP1A, PPP3CA, CRK, and MYC are involved in the MAPK signaling pathway during HCC stage I. The transcription factor MYC is activated by a number of stress signals, including the ErbB pathway and MAPK signaling pathway, which induce various cellular responses, including cell proliferation, apoptosis, and cell cycle. TRAF2, MAP2K4, MAP4K2, NFKB1, MAPKAPK2, DAXX, TAB2, DIT3, CDC25B, FOS, JUN, JUND, IKBKG, HSPB1, PPP3CA, and NFATC2 regulate the MAPK signaling pathway during HCC stage II. The transcription factors DDIT3, JUN, and NFKB1 are activated by a number of stress signals including the MAPK signaling pathway, which induces cell proliferation, apoptosis, and cell cycle. miRNA and DNA methylation induced dysregulation may contribute to the perturbation of the MAPK and ErbB pathway, resulting in aberrant cellular responses and HCC progression from stage I to stage II. Obviously, the shift from the ErbB pathway to the MAPK pathway, owing to the differences in epigenetic miRNA regulation and methylation could be responsible for disease progression. In this study, NTRK2, CDC25B, and HRAS were selected as potential drug targets to prevent the progression of HCC from stage I to stage II.
